EC 6.1.1.17: glutamate-tRNA ligase (BRENDA) (part 5 of 6)
Reaction: ATP + L-glutamate + tRNAGlu = AMP + diphosphate + L-glutamyl-tRNAGlu

Subunits:
- Acidithiobacillus ferrooxidans GluRS1 contains cysteines 98, 100 and 125 together with glutamate 127 clustered in the catalytic domain; Acidithiobacillus ferrooxidans [Katz 2010]
- enzyme is part of a high molecular mass aminoacyl-tRNA synthetase complex, which has a coherent structure, that can be visualized by electron microscopy; Mus musculus [Norcum 1989]
- enzyme secondary-structure analysis; Escherichia coli [Chongdar 2014]
- structure analysis, overview; Thermotoga maritima [Ito 2010]
- structure and organization of the multienzyme complex; Oryctolagus cuniculus [Norcum 1999]
- the enzyme is part of a multi-tRNA synthetase complex (MSC); Homo sapiens, Mus musculus [Lee 2016]
- the human EPRS consists of four major domains: an N-terminal elongation factor-1Bgamma-like domain, an ERS catalytic domain, a 300 amino acid linker domain containing three tandem WHEP domains, and a C-terminal PRS catalytic domain; Homo sapiens [Jia 2008]
- the pretransition-state quaternary complex, crystal structure analysis, in the GluRS-tRNAGlu-Glu structure, GluRS and tRNAGlu collaborate to form a highly complementary L-glutamate-binding site; Thermus thermophilus [Sekine 2006]
- x * 53600, about, sequence calculation; Escherichia coli [Chongdar 2014]
- x * 53901, calculation from nucleotide sequence; Thermus thermophilus [Nureki 1992]
- x * 54000, SDS-PAGE; Sinorhizobium meliloti, Escherichia coli [Laberge 1989, Lin 1992]
- x * 55000, recombinant enzyme expressed in Bacillus subtilis, SDS-PAGE; Bacillus subtilis [Pelchat 1998]
- x * 55671, calculation from nucleotide sequence; Geobacillus stearothermophilus [Breton 1990]
- x * 58000, recombinant enzyme, SDS-PAGE; Streptococcus pneumoniae [Mizrachi Nebenzahl 2007]
- x * 63000, SDS-PAGE; Plasmodium falciparum [Mailu 2013]
- x * 68400, calculated from amino acid sequence; Plasmodium falciparum [Mailu 2013]
- x * 72000, calculated from amino acid sequence; Babesia bovis [Pedroni 2012]
- x * 81000, recombinant protein, SDS-PAGE; Arabidopsis thaliana [Day 1998]
- dimer (1 * 56000 (catalytic subunit) + 1 * 46000 (no detectable enzymatic activity, protective function), SDS-PAGE); Escherichia coli [Lapointe 1972a, Lapointe 1972c]
- dimer (2 * 32500, SDS-PAGE); Chlamydomonas reinhardtii [Chang 1990]
- dimer (2 * 55000, SDS-PAGE); Tetradesmus obliquus [Vothknecht 1994]
- dimer (2 * 55000, SDS-PAGE, chloroplastic enzyme); Triticum aestivum [Ratinaud 1983]
- dimer (2 * 79000, SDS-PAGE, enzyme form GluRSP); Triticum aestivum [Ratinaud 1983]
- dimer (2 * 83000, SDS-PAGE, enzyme form GluRSE); Triticum aestivum [Ratinaud 1983]
- dimer (the active forms are dimers, which are in equilibrium with inactive monomers); Triticum aestivum [Thomes 1983]
- monomer (1 * 55000, recombinant His6-tagged GluRS, SDS-PAGE); Escherichia coli [Balg 2007]
- monomer (1 * 56000, SDS-PAGE); Escherichia coli [Kern 1979a]
- monomer (1 * 62000, SDS-PAGE); Chlamydomonas reinhardtii, Escherichia coli [Chen 1990, Powers 1978]
- monomer (1 * 65500, enzyme copurifies with a 46000 MW polypeptide which increases the affinity for glutamate and ATP, and stabilizes it against heat inactivation, SDS-PAGE); Bacillus subtilis [Proulx 1983]

Molecular weight:
- 102000 Da (calculation from amino acid composition); Escherichia coli [Lapointe 1972a]
- 105000 Da (gel filtration); Tetradesmus obliquus [Vothknecht 1994]
- 110000-112000 Da (non-denaturing PAGE, gel filtration, chloroplastic enzyme); Triticum aestivum [Ratinaud 1983]
- 111000 Da (gel filtration); Bos taurus [Walker 1983]
- 155000-160000 Da (gel filtration, non-denaturing PAGE, enzyme form GluRSP); Triticum aestivum [Ratinaud 1983]
- 164000-165000 Da (non-denaturing PAGE, gel filtration, enzyme form GluRSE); Triticum aestivum [Ratinaud 1983]
- 172000 Da; Homo sapiens [Jia 2008]
- 32500 Da (2 * 32500, SDS-PAGE); Chlamydomonas reinhardtii [Chang 1990]
- 46000 Da (1 * 56000 (catalytic subunit) + 1 * 46000 (no detectable enzymatic activity, protective function), SDS-PAGE); Escherichia coli [Lapointe 1972a, Lapointe 1972c]
- 53901 Da (x * 53901, calculation from nucleotide sequence); Thermus thermophilus [Nureki 1992]
- 54000 Da (x * 54000, SDS-PAGE); Sinorhizobium meliloti, Escherichia coli [Laberge 1989, Lin 1992]
- 55000 Da (1 * 55000, recombinant His6-tagged GluRS, SDS-PAGE); Escherichia coli [Balg 2007]
- 55000 Da (2 * 55000, SDS-PAGE); Tetradesmus obliquus [Vothknecht 1994]
- 55000 Da (2 * 55000, SDS-PAGE, chloroplastic enzyme); Triticum aestivum [Ratinaud 1983]
- 55000 Da (x * 55000, recombinant enzyme expressed in Bacillus subtilis, SDS-PAGE); Bacillus subtilis [Pelchat 1998]
- 55671 Da (x * 55671, calculation from nucleotide sequence); Geobacillus stearothermophilus [Breton 1990]
- 56000 Da (1 * 56000 (catalytic subunit) + 1 * 46000 (no detectable enzymatic activity, protective function), SDS-PAGE); Escherichia coli [Lapointe 1972a, Lapointe 1972c]
- 56000 Da (1 * 56000, SDS-PAGE); Escherichia coli [Kern 1979a]
- 58000 Da (electrophoresis in polyacrylamide gels of various concentrations); Escherichia coli [Kern 1979a]
- 58000 Da (x * 58000, recombinant enzyme, SDS-PAGE); Streptococcus pneumoniae [Mizrachi Nebenzahl 2007]
- 60000 Da (HPLC gel filtration); Chlamydomonas reinhardtii [Chang 1990]
- 62000 Da (gel filtration); Escherichia coli [Powers 1978]
- 62000 Da (sucrose density gradient centrifugation HPLC gel filtration); Chlamydomonas reinhardtii [Chen 1990]
- 63000 Da (x * 63000, SDS-PAGE); Plasmodium falciparum [Mailu 2013]
- 65500 Da (1 * 65500, enzyme copurifies with a 46000 MW polypeptide which increases the affinity for glutamate and ATP, and stabilizes it against heat inactivation, SDS-PAGE); Bacillus subtilis [Proulx 1983]
- 68400 Da (x * 68400, calculated from amino acid sequence); Plasmodium falciparum [Mailu 2013]
- 72000 Da (x * 72000, calculated from amino acid sequence); Babesia bovis [Pedroni 2012]
- 79000 Da (2 * 79000, SDS-PAGE, enzyme form GluRSP); Triticum aestivum [Ratinaud 1983]
- 81000 Da (x * 81000, recombinant protein, SDS-PAGE); Arabidopsis thaliana [Day 1998]
- 83000 Da (2 * 83000, SDS-PAGE, enzyme form GluRSE); Triticum aestivum [Ratinaud 1983]

pH optimum:
- 6.2 (tRNAGlu-dependent ATP-diphosphate exchange); Escherichia coli [Kern 1979a]
- 7 (assay at); Bacillus subtilis, Helicobacter pylori [Kim 1998, Balg 2010]
- 7.2 (assay at); Chlamydia trachomatis, Escherichia coli, Saccharomyces cerevisiae, Acidithiobacillus ferrooxidans [Raczniak 2001, Sekine 1999, Madore 1999, Simader 2006a, Balg 2007, Simader 2006b, Gustilo 2007, Saha 2008, Katz 2010]
- 7.5 (assay at); Thermus thermophilus, Escherichia coli, Pseudomonas aeruginosa, Homo sapiens, Mus musculus [Sekine 2003, Chongdar 2015, Hu 2015, Lee 2016]
- 7.8-8.2 (ATP-diphosphate exchange); Vigna radiata var. radiata [Lea 1972]
- 8; Tetradesmus obliquus [Vothknecht 1994]
- 8-8.5 (aminoacylation); Thermus thermophilus [Kohda 1983]
- 8-9 (aminoacylation, in presence of 5 mM Mg2+); Thermus thermophilus [Hara-Yokoyama 1984]
- 8.2 (glutamyl-tRNA formation); Escherichia coli [Lapointe 1972c]
- 8.6 (glutamyl-tRNA formation); Escherichia coli [Kern 1979a, Lapointe 1985]

pH range:
- 7-8.2 (7: rapid drop of activity below, 7.8-8.2: maximal activity); Vigna radiata var. radiata [Lea 1972]
- 7-9; Tetradesmus obliquus [Vothknecht 1994]

Temperature optimum:
- 25 °C (assay at); Escherichia coli [Saha 2008]
- 37 °C (12 min assay); Vigna radiata var. radiata [Lea 1972]
- 37 °C (assay at); Chlamydia trachomatis, Bacillus subtilis, Escherichia coli, Saccharomyces cerevisiae, Acidithiobacillus ferrooxidans, Pseudomonas aeruginosa, Homo sapiens, Mus musculus [Raczniak 2001, Kim 1998, Pelchat 1998, Sekine 1999, Madore 1999, Simader 2006a, Balg 2007, Simader 2006b, Levican 2007, Gustilo 2007, Katz 2010, Chongdar 2015, Hu 2015, Lee 2016]
- 47 °C (aminoacylation); Escherichia coli [Kern 1979b]
- 65 °C (aminoacylation); Thermus thermophilus [Hara-Yokoyama 1984]
- 65 °C (assay at); Thermus thermophilus [Sekine 2003, Sekine 2001]

Temperature range:
- microcalorimetry analysis at 20°C, 30°C and 37°C, thermodynamics in presence and absence of tRNAGlu and inhibitor Glu-AMS and non-cognate aa-AMP; Escherichia coli [Blais 2015]
- 35-55 °C (35°C: about 70% of maximal activity, 55°C: about 60% of maximal activity); Escherichia coli [Kern 1979b]
- 50-80 °C (about 25% of maximal activity at 50°C and 80°C); Thermus thermophilus [Hara-Yokoyama 1984]

Thermal stability:
- 46000 MW polypeptide stabilizes the enzyme against heat inactivation; Bacillus subtilis [Proulx 1983]
- tRNAGlu and ATP protect efficiently against thermal inactivation, glutamate does not. Weak synergism between ATP and tRNAGlu, no synergism between ATP and glutamate. Highest stabilization with ATP, glutamate and tRNAGlu; Escherichia coli [Kern 1979b]
- tRNAGlu in presence of Mg2+ protects against heat inactivation, Mg2+ alone is much less effective; Escherichia coli [Lapointe 1972b]
- 42 °C (stable up to, without addition of substrate); Escherichia coli [Kern 1979b]
- 50 °C (50% loss of activity, when temperature is increased gradually at the rate of 1 C per min, without addition of substrate); Escherichia coli [Kern 1979b]
- 60 °C (complete loss of activity, when temperature is increased gradually at the rate of 1°C per min, without addition of substrate); Escherichia coli [Kern 1979b]
- 65 °C (8 h, no loss of activity, in absence of substrate); Thermus thermophilus [Kohda 1983]
- 65 °C (9 h, 30% loss of activity); Thermus thermophilus [Hara-Yokoyama 1984]

Stability:
- Mycobacterium tuberculosis GluRS is significantly more sensitive than the Escherichia coli form to tryptic and chymotryptic limited proteolysis. Chymotrypsin-sensitive sites are found in the predicted tRNA stem contact domain next to the ATP binding site. Enzyme is fully protected from proteolysis by ATP and glutamol-AMP; Mycobacterium tuberculosis [Paravisi 2009]
- no stabilization by various sulfydryl reagents, glycerol and glutamic acid; Vigna radiata var. radiata [Lea 1972]
- tRNAGlu in presence of Mg2+ protects against heat inactivation, Mg2+ alone is much less effective; Escherichia coli [Lapointe 1972b]

Storage:
- -20°C or -70°C, 20 mM sodium Hepes, pH 7.2, 0.1 mM EDTA, 0.5 mM DTT, 65% glycerol, stable for at least 1 year; Escherichia coli [Lin 1992]
- -20°C, 10 mM Tris-HCl, pH 8.0, 1 mM MgCl2, 20 mM 2-mercaptoethanol, 0.1 mM PMSF, 50% glycerol, stable for several months; Bacillus subtilis [Proulx 1985]
- 85% loss of activity after 24 h; Vigna radiata var. radiata [Lea 1972]

Crystal structure:
- architectures of class-defining and specific domains; Thermus thermophilus [Nureki 1995]
- crystallization of complexes: 1. GluRS and L-Glu, 2. GluRS, tRNAGlu, and L-Glu, 3. GluRS, tRNAGlu, ATP, and L-glutamol, 4. GluRS, tRNAGlu, and L-glutamyl-sulfamoyl adenosine, by hanging drop vapour diffusion method, 5.0 mg/ml enzyme in 10 mM MOPS-Na buffer, pH 6.5, MgCl2, 5 mM 2-mercaptoethanol, 1% PEG 6000, and 2 mM L-glutamate, equilibration against a 1 ml reservoir solution containing 10% PEG at 4°C, ERS/tRNA/Glu and ERS/tRNA/ESA crystals are prepared by diffusing 1 mM L-glutamate and 0.5 mM glutamyl-sulfamoyl adenosine, i.e. ESA, respectively, into the ERS/tRNA binary complex crystals, ERS/tRNA/ATP/Eol crystals are obtained by adding both 1 mM ATP and 1 mM L-glutamol, i.e. Eol, to drops containing the ERS/tRNA binary complex, X-ray diffraction structure determination and analysis at 1.98 A, 2.4 A, 2.2 A, and 2.69 A resolution, respectively; Thermus thermophilus [Sekine 2006]
- crystallization of the enzyme in different complexes: 1. non-productively complexed with ATP and L-glutamate, 2. with ATP, 3. with tRNAGlu and ATP, 4. with tRNAGlu and the glutamyl-AMP analogue glutamol-AMP, hanging-drop method, 0.008 ml of 5.0 mg/ml protein in 10 mM Na-MOPS, pH 6.5, 5 mM MgCl2, 2.5 mM 2-mercaptoethanol, 1% PEG 6000, 1-2 mM ATP and/or 2 mM glutamate and/or 0.5 mM glutamol-AMP, plus 1 ml reservoir solution containing 10% PEG 6000 at 4 or 20°C, 3 days or more, X-ray diffraction structure determination at 1.8 A resolution, molecular replacement, and analysis; Thermus thermophilus [Sekine 2003]
- molecular modeling, internal pKa calculations, and molecular dynamics simulations for consideration of distinct, mechanistically relevant post-transfer states with charged tRNA bound to glutamyl-tRNA synthetase. The transfer of amino acid to tRNA is accompanied by the protonation of AMP to H-AMP. Subsequent migration of proton to water reduces the stability of the complex and loosens the interface both in the presence and in the absence of AMP. The subsequent undocking of AMP or tRNA then proceeds along thermodynamically competitive pathways. Release of the tRNA acceptor stem is further accelerated by the deprotonation of the alpha-ammonium group on the charging amino acid. The proposed general base is Glu41; Thermus thermophilus [Black Pyrkosz 2010]
- purified Gly-GluRS K236E/E328A, hanging drop vapour diffusion method, mixing of 0.001 ml of 20 mg/ml protein in 20 mM HEPES, pH 7.5, 50 mM NaCl, 10 mM 2-mercaptoethanol, and 50 mM ZnCl2, with 0.0012 ml of crystallization solution containing 0.1 M MOPS/HEPES-Na, pH 7.7, 0.02 M each of L-Glu.Na, DL-Ala, DL-Lys-HCl, Gly and DL-Ser, 14% w/v PEG 8000, 22% v/v ethylene glycol, 2 weeks, method optimization, X-ray diffraction structure determination and analysis at 3.5 A resolution, molecular replacement; Escherichia coli [Chongdar 2014]
- purified recombinant enzyme in complex with tRNAGlu, hanging-drop vapour diffusion method, precipitant solution contains 37 mM Na-MOPS, pH 6.7, 22% PEG 1500, 37 mM ammonium sulfate, 1% 2-methyl-2,4-pentanediol, 10 mM MgCl2, 5 mM 2-mercaptoethanol, X-ray diffraction structure determination at 2.4 A resolution, and analysis; Thermus thermophilus [Sekine 2001]
- purified recombinant GluRS-N-Arc1p-N complex, hanging drop vapour diffusion method, 0.002 ml protein solution containing 15 mg/ml protein in 20 mM HEPES, 150 mM NaCl, 5 mM MgCl2, 1 mM DTT, pH 7.2 with NaOH, is mixed with 0.002 ml reservoir solution containing 30-35% PEG 3350, 300-500 mM NaSCN, X-ray diffraction structure determination and analysis at 2.05 A resolution; Saccharomyces cerevisiae [Simader 2006b]
- purified recombinant truncated enzyme, 0.002 ml of 20 mg/ml protein in 20 mM HEPES, 150 mM NaCl, 5 mM MgCl2, 1 mM DTT, pH 7.2 with NaOH, mixed with 0.002 ml reservoir solution at 20°C, equilibration against 0.075 ml reservoir solution, containing 1.7-1.8 M (NH4)2SO4, 200 mM KSCN for selenomethionine-substituted crystals and 1.8-1.9 M (NH4)2SO4, 200 mM NaI for native crystals, dispersion with selenomethionine, X-ray diffraction structure determination and analysis at 2.5 A resolution, modeling; Saccharomyces cerevisiae [Simader 2006a]

Cloning:
- cloning and overexpression in Escherichia coli, coexpression of recombinant tRNA mutant variants; Saccharolobus solfataricus, Methanocaldococcus jannaschii, Archaeoglobus fulgidus, Pyrococcus horikoshii, Methanosarcina mazei, Aeropyrum pernix, Methanococcus thermoautotrophicum [Santoro 2003]
- DNA and amino acid sequence determination and analysis, full length gene, single gene, expression in Escherichia coli BL21 as S-tagged enzyme; Arabidopsis thaliana [Day 1998]
- expressed in Escherichia coli BL21(DE3) cells; Methanothermobacter thermautotrophicus [O'Donoghue 2011]
- expressed in Escherichia coli KRX cells; Plasmodium falciparum [Mailu 2013]
- expression in Escherichia coli; Acidithiobacillus ferrooxidans, Mycobacterium tuberculosis [Nunez 2004, Paravisi 2009]
- expression of C-terminally His-tagged, full-length EPRS; Homo sapiens [Jia 2008]
- expression of His-tagged ERS in strain BL21(DE3); Escherichia coli [Gustilo 2007]
- expression of His6-tagged GluRS-N, comprising residues 1-197, 17-207 and 1-207, in Escherichia coli strain BL21(DE3); Saccharomyces cerevisiae [Simader 2006a]
- expression of the His-tagged chimeric mutant enzyme and of the catalytic domain of GluRS in Escherichia coli strain BL21(DE3) or the temperature sensitive strain JP1449(DE3); Escherichia coli [Saha 2008]
- expression of wild-type and mutant His-tagged GluRSs in Escherichia coli strain BL21(DE3); Saccharomyces cerevisiae [Simader 2006b]
- gene EPRS, quantitative PCR -based expression //analysis; Mus musculus [Young 2016]
- gene gltX is encoded in an operon comprising the genes gltX, cysE, and cysS, after transcription the polycistronic mRNA is cleaved into the gltX transcript and the cysE-cysS transcript due to an internal signal structure and probably by self-cleavage, analysis, the gltX mRNA may be stabilized by secondary structures at the 3'-end and the 5'-end, expression in Escherichia coli and in vitro transcription; Bacillus subtilis [Pelchat 1999]
- gene gltX mutant, mutant enzyme expression in Escherichia coli temperature-sensitive mutant strain; Bacillus subtilis [Nunez 2004]
- gene gltX, DNA and amino acid sequence determination and analysis, expression in Escherichia coli; Streptococcus pneumoniae [Mizrachi Nebenzahl 2007]
- gene gltX, DNA and amino acid sequence determination and analysis, sequence comparisons, recombinant enzyme expression; Pseudomonas aeruginosa [Hu 2015]
- gene gltX, expression in Escherichia coli is lethal, but a modulated enzyme, lacking a part of the tRNA acceptor stem binding domain, can be recombinantly expressed in Escherichia coli DH5alpha, overexpression in Bacillus subtilis; Bacillus subtilis [Pelchat 1998]
- gene gltX1 and gltX2, expression in Escherichia coli temperature-sensitive mutant strain; Acidithiobacillus ferrooxidans [Nunez 2004]
- gene gltX2, expression in Escherichia coli temperature-sensitive mutant strain; Helicobacter pylori [Nunez 2004]
- gene GluS, DNA and amino acid sequence determination and analysis; Escherichia coli [Chongdar 2015]
- gene gluS, recombinant overexpression of C-terminally His-tagged GluRS in Escherichia coli; Escherichia coli [Blais 2015]
- gene GUS1, phylogenetic analysis; Saccharomyces cerevisiae [Hadd 2014]
- overexpression in Escherichia coli; Thermus thermophilus [Nureki 1992]
- overexpression of GST-GluRS1; Acidithiobacillus ferrooxidans [Katz 2010]
- overexpression of GST-tagged isozyme GluRS1 in Escherichia coli strain Bl21(DE3), co-expression with Glu-tRNA reductase; Acidithiobacillus ferrooxidans [Levican 2007]
- overexpression of the enzyme in Escherichia coli with or without N-terminal His-tag; Chlamydia trachomatis [Raczniak 2001]
- phylogenetic and expression analysis, the tnpA gene of the IS element and gene gltX are co-transcribed and their expression is transiently upregulated upon retrieval of the ammonium source irrespective of whether nitrate or no nitrogen source are available, structural elements of the promoter directing the expression of the tnpA-gltX operon are localized within the IS; Tolypothrix sp. [Luque 2006]
- quantitative real-time PCR enzyme expression analysis, recombinant expression of tagged wild-type and mutant enzymes in Escherichia coli strain Escherichia coli BL21-CodonPlus (DE3)-RIPL; Homo sapiens, Mus musculus [Lee 2016]
- recombinant expression of enzyme mutant K236E/E328A as N-terminally His6-SUMO2-Gly-tagged enzyme in Escherichia coli strain Rosetta2 (DE3) from plasmid DNA PLQ7619; Escherichia coli [Chongdar 2014]
- TM1351, sequence comparisons, expression in Escherichia coli strain Rosetta2(DE3); Thermotoga maritima [Ito 2010]

References:
[Walker 1983] Walker, E.J.; Treacy, G.B.; Jeffrey, P.D. Molecular weights of mitochondrial and cytoplasmic aminoacyl-tRNA synthetases of beef liver and their complexes (1983), Biochemistry, 22, 1934-1941.
[Norcum 1989] Norcum, M.T. Isolation and electron microscopic characterization of the high molecular mass aminoacyl-tRNA synthetase complex from murine erythroleukemia cells (1989), J. Biol. Chem., 264, 15043-15051.
[Laberge 1989] Laberge, S.; Belair, M.; Verreault, A.; Bell, A.W.; Bordeleau, L.M.; Lapointe, J. Purification and partial amino acid sequence of a glutamyl-tRNA synthetase from Rhizobium meliloti (1989), Biochem. Cell Biol., 67, 674-679.
[Breton 1990] Breton, R.; Watson, D.; Yaguchi, M.; Lapointe, J. Glutamyl-tRNA synthetase of Bacillus subtilis 168T and of Bacillus stearothermophilus. Cloning and sequencing of the gltX genes and comparison with other aminoacyl-tRNA synthetases (1990), J. Biol. Chem., 265, 18248-18255.
[Chen 1990] Chen, M.W.; Jahn, D.; Schon, A.; O'Neill, G.P.O.; Söll, D. Purification and characterization of Chlamydomonas reinhardtii chloroplast glutamyl-tRNA synthetase, a natural misacylating enzyme (1990), J. Biol. Chem., 265, 4054-4057.
[Lin 1992] Lin, S.X.; Brisson, A.; Liu, J.; Roy, P.H.; Lapointe, J. Higher specific activity of the Escherichia coli glutamyl-tRNA synthetase purified to homogeneity by a six-hour procedure (1992), Protein Expr. Purif., 3, 71-74.
[Nureki 1992] Nureki, O.; Suzuki, K.; Hara-Yokoyama, M.; Kohno, T.; Matsuzawa, H.; Ohta, T.; Shimizu, T.; Morikawa, K.; Miyazawa, T.; Yokoyama, S. Glutamyl-tRNA synthetase from Thermus thermophilus HB8. Molecular cloning of the gltX gene and crystallization of the overproducing protein (1992), Eur. J. Biochem., 204, 465-472.
[Chang 1990] Chang, T.E.; Wegmann, B.; Wang, W. Purification and characterization of glutamyl-tRNA synthetase. An enzyme involved in chlorophyll biosynthesis (1990), Plant Physiol., 93, 1641-1649.
[Nureki 1995] Nureki, O.; Vassylyev, D.G.; Katayanagi, K.; Shimizu, T.; Sekine, S.i.; Kigawa, T.; Miyazawa, T.; Yokoyama, S.; Morikawa, K. Architectures of class-defining and specific domains of glutamyl-tRNA synthetase (1995), Science, 267, 1958-1965.
[Lapointe 1972a] Lapointe, J.; Söll, D. Glutamyl transfer ribonucleic acid synthetase of Escherichia coli. Purification and propertiers (1972), J. Biol. Chem., 247, 4966-4974.
[Lapointe 1972b] Lapointe, J.; Söll, D. Glutamyl transfer ribonucleic acid synthetase of Escherichia coli. II. Interaction with intact glutamyl transfer ribonucleic acid (1972), J. Biol. Chem., 247, 4975-4981.
[Lapointe 1972c] Lapointe, J.; Soll, D. Glutamyl transfer ribonucleic acid synthetase of Escherichia coli (1972), J. Biol. Chem., 247, 4982-4985.
[Lea 1972] Lea, P.J.; Fowden, L. Stereospecificity of glutamyl-tRNA synthetase isolated from higher plants (1972), Phytochemistry, 11, 2129-2138.
[Powers 1978] Powers, D.M.; Ginsburg, A. Monomeric structure of glutamyl-tRNA synthetase in Escherichia coli (1978), Arch. Biochem. Biophys., 191, 673-679.
[Kern 1979a] Kern, D.; Potier, S.; Boulanger, Y.; Lapointe, J. The Monomeric glutamyl-tRNA synthetase of Escherichia coli. Purification and relation between its structural and catalytic properties (1979), J. Biol. Chem., 254, 518-524.
[Kern 1979b] Kern, D.; Lapointe, J. The glutamyl-tRNA synthetase of Escherichia coli: substrate-induced protection against its thermal inactivation (1979), Nucleic Acids Res., 7, 501-515.
[Proulx 1983] Proulx, M.; Duplain, L.; Lacoste, L.; Yaguchi, M.; Lapointe, J. The monomeric glutamyl-tRNA synthetase from Bacillus subtilis 168 and its regulatory factor. Their purification, characterization, and the study of their interaction (1983), J. Biol. Chem., 258, 753-759.
[Ratinaud 1983] Ratinaud, M.H.; Thomes, J.C.; Julien, R. Glutamyl-tRNA synthetases from wheat. Isolation and characterization of three dimeric enzymes (1983), Eur. J. Biochem., 135, 471-477.
[Thomes 1983] Thomes, J.C.; Ratinaud, M.H.; Julien, R. Dimeric glutamyl-tRNA synthetases from wheat. Kinetic properties and functional structures (1983), Eur. J. Biochem., 135, 479-484.
[Kohda 1983] Kohda, D.; Hara, M.; Yokoyama, S.; Miyazawa, T. Aminoacyl-tRNA synthetases from an extreme thermophile, Thermus thermophilus HB8 (1983), Nucleic Acids Symp. Ser., 12, 153-154.
[Hara-Yokoyama 1984] Hara-Yokoyama, M.; Yokoyama, S.; Miyazawa, T. Purification and characterization of glutamyl-tRNA synthetase from an extreme thermophile, Thermus thermophilus HB8 (1984), J. Biochem., 96, 1599-1607.
[Lapointe 1985] Lapointe, J.; Levasseur, S.; Kern, D. Glutamyl-tRNA synthetase from Escherichia coli (1985), Methods Enzymol., 113, 42-49.
[Proulx 1985] Proulx, M.; Lapointe, J. Purification of glutamyl-tRNA synthetase from Bacillus subtilis (1985), Methods Enzymol., 113, 50-54.
[Vothknecht 1994] Vothknecht, U.C.; Senger, H.; Dörnemann, D. Purification and partial characterization of a glutamyl-tRNA synthetase from the unicellular green alga Scenedesmus obliquus, mutant C-2A' (1994), Planta, 192, 256-260.
[Raczniak 2001] Raczniak, G.; Becker, H.D.; Min, B.; Söll, D. A single amidotransferase forms asparaginyl-tRNA and glutaminyl-tRNA in Chlamydia trachomatis (2001), J. Biol. Chem., 276, 45862-45867.
[Kim 1998] Kim, S.I.; Soll, D. Major identity element of glutamine tRNAs from Bacillus subtilis and Escherichia coli in the reaction with B. subtilis glutamyl-tRNA synthetase (1998), Mol. Cells, 8, 459-465.
[Pelchat 1998] Pelchat, M.; Lacoste, L.; Yang, F.; Lapointe, J. Overproduction of the Bacillus subtilis glutamyl-tRNA synthetase in its host and its toxicity to Escherichia coli (1998), Can. J. Microbiol., 44, 378-381.
[Day 1998] Day, I.S.; Golovkin, M.; Reddy, A.S. Cloning of the cDNA for glutamyl-tRNA synthetase from Arabidopsis thaliana (1998), Biochim. Biophys. Acta, 1399, 219-224.
[Sekine 2003] Sekine, S.; Nureki, O.; Dubois, D.Y.; Bernier, S.; Chenevert, R.; Lapointe, J.; Vassylyev, D.G.; Yokoyama, S. ATP binding by glutamyl-tRNA synthetase is switched to the productive mode by tRNA binding (2003), EMBO J., 22, 676-688.
[Sekine 1999] Sekine, S.I.; Nureki, O.; Tateno, M.; Yokoyama, S. The identity determinants required for the discrimination between tRNAGlu and tRNAAsp by glutamyl-tRNA synthetase from Escherichia coli (1999), Eur. J. Biochem., 261, 354-360.
[Madore 1999] Madore, E.; Florentz, C.; Giege, R.; Sekine, S.; Yokoyama, S.; Lapointe, J. Effect of modified nucleotides on Escherichia coli tRNAGlu structure and on its aminoacylation by glutamyl-tRNA synthetase. Predominant and distinct roles of the mnm5 and s2 modifications of U34 (1999), Eur. J. Biochem., 266, 1128-1135.
[Nunez 2004] Nunez, H.; Lefimil, C.; Min, B.; Soll, D.; Orellana, O. In vivo formation of glutamyl-tRNA(Gln) in Escherichia coli by heterologous glutamyl-tRNA synthetases (2004), FEBS Lett., 557, 133-135.
[Norcum 1999] Norcum, M.T.; Dignam, J.D. Immunoelectron microscopic localization of glutamyl-/prolyl-tRNA synthetase within the eukaryotic multisynthetase complex (1999), J. Biol. Chem., 274, 12205-12208.
[Sekine 2001] Sekine, S.; Nureki, O.; Shimada, A.; Vassylyev, D.G.; Yokoyama, S. Structural basis for anticodon recognition by discriminating glutamyl-tRNA synthetase (2001), Nat. Struct. Biol., 8, 203-206.
[Santoro 2003] Santoro, S.W.; Anderson, J.C.; Lakshman, V.; Schultz, P.G. An archaebacteria-derived glutamyl-tRNA synthetase and tRNA pair for unnatural amino acid mutagenesis of proteins in Escherichia coli (2003), Nucleic Acids Res., 31, 6700-6709.
[Pelchat 1999] Pelchat, M.; Lapointe, J. In vivo and in vitro processing of the Bacillus subtilis transcript coding for glutamyl-tRNA synthetase, serine acetyltransferase, and cysteinyl-tRNA synthetase (1999), RNA, 5, 281-289.
[Simader 2006a] Simader, H.; Hothorn, M.; Suck, D. Structures of the interacting domains from yeast glutamyl-tRNA synthetase and tRNA-aminoacylation and nuclear-export cofactor Arc1p reveal a novel function for an old fold (2006), Acta Crystallogr. Sect. D, 62, 1510-1519.
[Balg 2007] Balg, C.; Blais, S.P.; Bernier, S.; Huot, J.L.; Couture, M.; Lapointe, J.; Chenevert, R. Synthesis of beta-ketophosphonate analogs of glutamyl and glutaminyl adenylate, and selective inhibition of the corresponding bacterial aminoacyl-tRNA synthetases (2007), Bioorg. Med. Chem., 15, 295-304.
[Mizrachi Nebenzahl 2007] Mizrachi Nebenzahl, Y.; Bernstein, A.; Portnoi, M.; Shagan, M.; Rom, S.; Porgador, A.; Dagan, R. Streptococcus pneumoniae surface-exposed glutamyl tRNA synthetase, a putative adhesin, is able to induce a partially protective immune response in mice (2007), J. Infect. Dis., 196, 945-953.
[Luque 2006] Luque, I.; Andujar, A.; Jia, L.; Zabulon, G.; de Marsac, N.T.; Flores, E.; Houmard, J. Regulated expression of glutamyl-tRNA synthetase is directed by a mobile genetic element in the cyanobacterium Tolypothrix sp. PCC 7601 (2006), Mol. Microbiol., 60, 1276-1288.
[Simader 2006b] Simader, H.; Hothorn, M.; Koehler, C.; Basquin, J.; Simos, G.; Suck, D. Structural basis of yeast aminoacyl-tRNA synthetase complex formation revealed by crystal structures of two binary sub-complexes (2006), Nucleic Acids Res., 34, 3968-3979.
[Levican 2007] Levican, G.; Katz, A.; de Armas, M.; Nunez, H.; Orellana, O. Regulation of a glutamyl-tRNA synthetase by the heme status (2007), Proc. Natl. Acad. Sci. USA, 104, 3135-3140.
[Gustilo 2007] Gustilo, E.M.; Dubois, D.Y.; Lapointe, J.; Agris, P.F. E. coli glutamyl-tRNA synthetase is inhibited by anticodon stem-Loop domains and a minihelix (2007), RNA Biol., 4, 85-92.
[Sekine 2006] Sekine, S.; Shichiri, M.; Bernier, S.; Chenevert, R.; Lapointe, J.; Yokoyama, S. Structural bases of transfer RNA-dependent amino acid recognition and activation by glutamyl-tRNA synthetase (2006), Structure, 14, 1791-1799.
[Saha 2008] Saha, R.; Dasgupta, S.; Basu, G.; Roy, S. A chimeric glutamyl: glutaminyl-tRNA synthetase: implications for evolution (2008), Biochem. J., 15, 449-455.
[Jia 2008] Jia, J.; Arif, A.; Ray, P.S.; Fox, P.L. WHEP domains direct noncanonical function of glutamyl-prolyl tRNA synthetase in translational control of gene expression (2008), Mol. Cell, 29, 679-690.
[Paravisi 2009] Paravisi, S.; Fumagalli, G.; Riva, M.; Morandi, P.; Morosi, R.; Konarev, P.V.; Petoukhov, M.V.; Bernier, S.; Chenevert, R.; Svergun, D.I.; Curti, B.; Vanoni, M.A. Kinetic and mechanistic characterization of Mycobacterium tuberculosis glutamyl-tRNA synthetase and determination of its oligomeric structure in solution (2009), FEBS J., 276, 1398-1417.
[Black Pyrkosz 2010] Black Pyrkosz, A.; Eargle, J.; Sethi, A.; Luthey-Schulten, Z. Exit strategies for charged tRNA from GluRS (2010), J. Mol. Biol., 397, 1350-1371.
[Ito 2010] Ito, T.; Kiyasu, N.; Matsunaga, R.; Takahashi, S.; Yokoyama, S. Structure of nondiscriminating glutamyl-tRNA synthetase from Thermotoga maritima (2010), Acta Crystallogr. Sect. D, 66, 813-820.
[Katz 2010] Katz, A.; Banerjee, R.; de Armas, M.; Ibba, M.; Orellana, O. Redox status affects the catalytic activity of glutamyl-tRNA synthetase (2010), Biochem. Biophys. Res. Commun., 398, 51-55.
[Balg 2010] Balg, C.; De Mieri, M.; Huot, J.L.; Blais, S.P.; Lapointe, J.; Chenevert, R. Inhibition of Helicobacter pylori aminoacyl-tRNA amidotransferase by chloramphenicol analogs (2010), Bioorg. Med. Chem., 18, 7868-7872.
[Pedroni 2012] Pedroni, M.J.; Luu, T.N.; Lau, A.O. Babesia bovis: a bipartite signal directs the glutamyl-tRNA synthetase to the apicoplast (2012), Exp. Parasitol., 131, 261-266.
[Mailu 2013] Mailu, B.M.; Ramasamay, G.; Mudeppa, D.G.; Li, L.; Lindner, S.E.; Peterson, M.J.; DeRocher, A.E.; Kappe, S.H.; Rathod, P.K.; Gardner, M.J. A nondiscriminating glutamyl-tRNA synthetase in the Plasmodium apicoplast: the first enzyme in an indirect aminoacylation pathway (2013), J. Biol. Chem., 288, 32539-32552.
[O'Donoghue 2011] O'Donoghue, P.; Sheppard, K.; Nureki, O.; Soell, D. Rational design of an evolutionary precursor of glutaminyl-tRNA synthetase (2011), Proc. Natl. Acad. Sci. USA, 108, 20485-20490.
[Chongdar 2014] Chongdar, N.; Dasgupta, S.; Datta, A.B.; Basu, G. Preliminary X-ray crystallographic analysis of an engineered glutamyl-tRNA synthetase from Escherichia coli (2014), Acta Crystallogr. Sect. F, 70, 922-927 .
[Chongdar 2015] Chongdar, N.; Dasgupta, S.; Datta, A.B.; Basu, G. Dispensability of zinc and the putative zinc-binding domain in bacterial glutamyl-tRNA synthetase (2015), Biosci. Rep., 35, e00184 .
[Young 2016] Young, S.K.; Baird, T.D.; Wek, R.C. Translation regulation of the glutamyl-prolyl-tRNA synthetase gene EPRS through bypass of upstream open reading frames with noncanonical initiation codons (2016), J. Biol. Chem., 291, 10824-10835 .
[Hu 2015] Hu, Y.; Guerrero, E.; Keniry, M.; Manrrique, J.; Bullard, J.M. Identification of chemical compounds that inhibit the function of glutamyl-tRNA synthetase from Pseudomonas aeruginosa (2015), J. Biomol. Screen., 20, 1160-1170 .
[Hadd 2014] Hadd, A.; Perona, J.J. Coevolution of specificity determinants in eukaryotic glutamyl- and glutaminyl-tRNA synthetases (2014), J. Mol. Biol., 426, 3619-3633 .
[Lee 2016] Lee, E.Y.; Lee, H.C.; Kim, H.K.; Jang, S.Y.; Park, S.J.; Kim, Y.H.; Kim, J.H.; Hwang, J.; Kim, J.H.; Kim, T.H.; Arif, A.; Kim, S.Y.; Choi, Y.K.; Lee, C.; Lee, C.H.; Jung, J.U.; Fox, P.L.; Kim, S.; Lee, J.S.; Kim, M.H. Infection-specific phosphorylation of glutamyl-prolyl tRNA synthetase induces antiviral immunity (2016), Nat. Immunol., 17, 1252-1262 .
[Blais 2015] Blais, S.P.; Kornblatt, J.A.; Barbeau, X.; Bonnaure, G.; Laguee, P.; Chenevert, R.; Lapointe, J. tRNAGlu increases the affinity of glutamyl-tRNA synthetase for its inhibitor glutamyl-sulfamoyl-adenosine, an analogue of the aminoacylation reaction intermediate glutamyl-AMP mechanistic and evolutionary implications (2015), PLoS ONE, 10, e0121043 .